Class: protein

Members:
advanced glycosylation end-product specific receptor: AGER (advanced glycosylation end-product specific receptor)
Fc alpha receptor: FCAR (Fc alpha receptor)
Fc gamma receptor IIa: FCGR2A (Fc gamma receptor IIa)
Fc gamma receptor IIb: FCGR2B (Fc gamma receptor IIb)
Fc gamma receptor IIIa: FCGR3A (Fc gamma receptor IIIa)
Fc mu receptor: FCMR (Fc mu receptor)
PVR cell adhesion molecule: PVR (PVR cell adhesion molecule)
TIGIT: TIGIT (T cell immunoreceptor with Ig and ITIM domains)
triggering receptor expressed on myeloid cells 1: TREM1 (triggering receptor expressed on myeloid cells 1)
triggering receptor expressed on myeloid cells 2: TREM2 (triggering receptor expressed on myeloid cells 2)

Target family: Immunoglobulin like domain containing proteins